Reaction: S-adenosyl-L-homocysteine + H(+) + N(omega)-methyl-L-arginine residue = S-adenosyl-L-methionine + [histone]-L-arginine
Mass and charge balanced.
Compounds:
- S-adenosyl-L-homocysteine (MNXM1102167; chebi:57856), C14H20N6O5S, charge 0, SMILES NC1=NC=NC2=C1N=CN2[C@@H]1O[C@H](CSCC[C@H]([NH3+])C(=O)[O-])[C@@H](O)[C@H]1O
- H(+) (MNXM1; mnx:PROTON), H, charge 1, SMILES [H+]
- N(omega)-methyl-L-arginine residue (MNXM727827; chebi:65280), C7H15N4O*2, charge 1, SMILES [*]N[C@@H](CCCNC(=[NH2+])NC)C([*])=O
- S-adenosyl-L-methionine (MNXM1363767; chebi:59789), C15H23N6O5S, charge 1, SMILES C[S+](CC[C@H]([NH3+])C(=O)[O-])C[C@H]1O[C@@H](N2C=NC3=C2N=CN=C3N)[C@H](O)[C@@H]1O
- [histone]-L-arginine (MNXM18503; metacycM:Histone-L-arginines), C6H13N4O*2, charge 1, SMILES [*]N[C@@H](CCCNC(=N)[NH3+])C([*])=O

The same reaction in each source database:
- MetaCyc: S-adenosyl-L-methionine + [histone]-L-arginine => S-adenosyl-L-homocysteine + [histone]-Nomega-methyl-arginine + 2 H+

Names: type III protein arginine methyltransferase
EC numbers: 2.1.1.321 (type III protein arginine methyltransferase)
Source identifiers: MetaCyc 2.1.1.125-RXN
MetaNetX MNXR115035
